Pathway figure: A, Intramural peri‐arterial drainage (IPAD) pathways for the lymphatic drainage of interstitial fluid (ISF) and soluble amyloid beta (AB) from the brain
Paper: Clearance of interstitial fluid (ISF) and CSF (CLIC) group—part of Vascular Professional Interest Area (PIA). Roxana O. Carare, et al. Alzheimers Dement (Amst). 2020;12(1):e12053. PMC7396859, F1

Caption: A, Intramural peri‐arterial drainage (IPAD) pathways for the lymphatic drainage of interstitial fluid (ISF) and soluble amyloid beta (Aβ) from the brain. Right side of diagram: ISF and Aβ (green line and arrows) pass from the extracellular spaces of the brain to drain along the walls of capillaries and arteries ultimately to the cervical lymph nodes adjacent to arteries under the base of the skull. Details of the IPAD pathway are shown in (B). Left side shows how cerebrospinal fluid (CSF) enters the brain along the outer aspects of penetrating arteries and passes into the ISF of the brain parenchyma (details in [C]) and then flows out of the brain along IPAD pathways (green line and arrows). B) Details of the IPAD pathway, cerebral amyloid angiopathy (CAA) and LRP‐1‐related absorption for Aβ. Soluble Aβ (light blue arrow), produced by cells in the brain, is absorbed into the blood involving LRP‐1 as one of the pathways for elimination of Aβ. Another major pathway is by IPAD (green line and arrows). Aβ in the ISF enters the basement membranes of endothelial cells in the walls of capillaries. Contractile pericytes surround capillaries and may supply the motive force for IPAD in capillaries. Aβ then rapidly passes into basement membranes (100 to 150 nm thick) surrounding smooth muscle cells (SMC)s in the tunica media of cerebral arteries. Changes occur in the walls of arteries as they age and IPAD is impaired resulting in the deposition of fibrillar Aβ in the IPAD pathways as CAA (green asterisks). As more Aβ is deposited and the severity of CAA increases, the wall of the artery is disrupted, SMCs are replaced by Aβ and IPAD is further impaired. The yellow line passing along the IPAD pathway shows how CSF that has entered the ISF of the brain also drains from the brain along IPAD pathways in artery walls. SMCs in the tunica media of arteries supply the motive force for IPAD and have both adrenergic and cholinergic innervations. C, Entry of CSF into the brain along periarterial pial–glial basement membranes. As arteries enter the surface of the cerebral cortex they are coated by a layer of pia mater that is firmly associated with the basement membranes of the glia limitans on the surface of the brain. There are no perivascular spaces around cortical arterioles so tracers injected into the CSF enter the brain along the periarterial pial–glial basement membranes and mix with the ISF in the brain parenchyma. CSF tracers are then eliminated from the brain along IPAD pathways. This route could be used to deliver drugs to increase the efficiency of elimination of Aβ along aging IPAD pathways. PVM, perivascular macophage; SAS, subarachnoid space
